MNXR149010: 2-acyl-sn-glycero-3-phosphoethanolamine O-acyltransferase

Reaction: a 2-acyl-sn-glycero-3-phosphoethanolamine (MNXM101606) + Acyl-[acyl-carrier protein] (MNXM729094) = phosphatidylethanolamine (MNXM115) + Acyl-carrier protein (MNXM740694)
Not balanced or not checked.
Compounds:
- a 2-acyl-sn-glycero-3-phosphoethanolamine (MNXM101606; chebi:65213), C6H13NO7P*, charge 0, SMILES [*]C(=O)O[C@H](CO)COP(=O)([O-])OCC[NH3+]
- Acyl-[acyl-carrier protein] (MNXM729094; keggC:C00173), C3H4OS*2, charge 0, SMILES [*]CCC(=O)S[*]
- phosphatidylethanolamine (MNXM115; chebi:16038), C7H12NO8P*2, charge 0, SMILES [*]C(=O)OCC(COP(=O)(O)OCCN)OC([*])=O
- Acyl-carrier protein (MNXM740694; keggC:C00229), H4S*, charge 0, SMILES [H]S[*]([H])([H])[H]
EC numbers: 2.3.1.40 (acyl-[acyl-carrier-protein]--phospholipid O-acyltransferase)

The same reaction in each source database:
- KEGG R04864 (2-acyl-sn-glycero-3-phosphoethanolamine O-acyltransferase): Acyl-[acyl-carrier protein] + 2-Acyl-sn-glycero-3-phosphoethanolamine <=> Acyl-carrier protein + Phosphatidylethanolamine
